Diabetes Medications: Impact on Inflammation and Wound Healing
Diabetes Medications: Impact on Inflammation and Wound Healing. Jay J. Salazar, et al. J Diabetes Complications. ;30(4):746-752. PMC4834268, F1

The figure shows signaling pathway that may be targeted by diabetic medications on epithelial cells (keratinocytes), vascular endothelial cells, “classically activated” M1-like macrophages, and “alternative activated” M2-like macrophages present in chronic wounds. Classically activated M1-like macrophages produce pro-inflammatory gene products that maintain wounds on a persistent inflammatory state. Alternative activated M2-like macrophages produce more pro-healing gene products that allow wound to resolve the inflammatory state and proceed to healing. All receptors (Insulin R, PPARγ R and GLP-1 R) and cell targets are present in both types of macrophages.

Text mining of the figure suggests these Homo sapiens genes: DPP4, GCG, GLP1R, ZGLP1, PRKAA1, PRKAA2, PRKAB1, PRKAB2, PRKAG1, PRKAG2, PRKAG3, APRT, MFAP1, SEMA6A
